# HIBCH, 3-hydroxyisobutyryl-CoA hydrolase (Homo sapiens)

Lipid-related gene in the LIPID MAPS Proteome Database (LMP004216). Gene ID 26275. UniProt Q6NVY1.

Synonyms: HIBYLCOAH
Alternate names: 3-hydroxyisobutyryl-CoA hydrolase, mitochondrial; HIBYL-CoA-H; HIB-CoA hydrolase; 3-hydroxyisobutyryl-Coenzyme A hydrolase
Map Location: 2q32.2
EC Number: 3.1.2.4
Summary: This gene encodes the enzyme responsible for hydrolysis of both HIBYL-CoA and beta-hydroxypropionyl-CoA. Mutations in this gene have been associated with 3-hyroxyisobutyryl-CoA hydrolase deficiency. Alternative splicing results in multiple transcript variants.[provided by RefSeq, May 2010]
Catalytic Activity: 3-hydroxy-2-methylpropanoyl-CoA + H(2)O = CoA + 3-hydroxy-2-methylpropanoate.
Disease: HIBCH deficiency (HIBCHD) [MIM
Function: Hydrolyzes 3-hydroxyisobutyryl-CoA (HIBYL-CoA), a saline catabolite. Has high activity toward isobutyryl-CoA. Could be an isobutyryl-CoA dehydrogenase that functions in valine catabolism. Also hydrolyzes 3-hydroxypropanoyl-CoA.
Pathway: Amino-acid degradation; L-valine degradation.
Similarity: Belongs to the enoyl-CoA hydratase/isomerase family.
Subcellular Location: Mitochondrion .
Tissue Specificity: Highly expressed in liver and kidney, also detected in heart, muscle and brain (at protein level). Not detected in lung.
KEGG pathways: Carbon metabolism
BioCyc pathways: valine degradation I
Reactome pathways: Branched-chain amino acid catabolism
GO function: 3-hydroxyisobutyryl-CoA hydrolase activity (IDA)
GO process: branched-chain amino acid catabolic process (TAS); cellular nitrogen compound metabolic process (TAS); small molecule metabolic process (TAS); valine catabolic process (IEA)
GO component: extracellular vesicular exosome (IDA); mitochondrial matrix (TAS)
Domains: ClpP/crotonase-like domain; Crontonase, C-terminal